PLSCR3 (phospholipid scramblase 3)
Signalling relations curated in SPIKE. Organism: Homo sapiens.

- Interacts with: TRIP13 (IP) [PMID 16189514]; PLSCR1 (IP) [PMID 16189514, 16713569]